An overall model of the metabolic flux and cellular responses of harbouring different Symbiodiniaceae species
Partner switching and metabolic flux in a model cnidarian–dinoflagellate symbiosis. Jennifer L. Matthews, et al. Proc Biol Sci. 2018 Dec 5;285(1892):20182336. PMC6283946, F3

An overall model of the metabolic flux and cellular responses of harbouring different Symbiodiniaceae species. The metabolites identified as enriched in the homologous B. minutum-colonized host cell (left) and heterologous D. trenchii-colonized host cell (right) indicate the downstream metabolic response of the host cell and how this might affect the fate of the symbiosis. Font colour indicates larger (red) or smaller (blue) relative abundance of the labelled fraction. Arrow thickness indicates activity, with thick arrows indicating a very active pathway and thinner arrows relatively less activity. Dashed arrows are putative responses.
